Trgv5 (MGI:MGI:98635)
GO-CAM causal activity model. Organism: Mus musculus.

Other statements:
- Trgv5 (located in cell periphery) [direct assay: PMID 24069263]
- Trgv5 (located in external side of plasma membrane) [direct assay: PMID 24069263]